# Icos
Organism: Mus musculus
Protein name: Inducible T-cell costimulator

Ligands in cell-cell communication lists:
1. Icosl: listed by Baccin 2020, CellChatDB v2, CellTalkDB, ConnectomeDB2025, LIANA mouse consensus, NicheNet v1; ICOS signalling; cell-cell contact; membrane ligand; curators' verdict: correct; PMID 23954143, 10657606, 10744980, 10617205
2. Tnf (Tumor necrosis factor): listed by LIANA mouse consensus, NicheNet v1; predicted
3. Icoslg (ICOS ligand): listed by OmniPath ligrecextra; stimulation; PMID 14599850, 11956294, 23954143, 21955433, 33033255, 16951355, 29879883, 10657606, 27559335, 25769613, 10617205, 11023515